Reactions and enzymes of one metabolic pathway
- no enzyme assigned; cysteamine dioxygenase (EC 1.13.11.19) [Homo sapiens ADO; Mus musculus Ado]; cysteine dioxygenase (EC 1.13.11.20) [Homo sapiens CDO1; Mus musculus Cdo1; Arabidopsis thaliana PCO1, PCO2, PCO3, PCO4, PCO5; Bacillus subtilis subsp. subtilis str. 168 cdoA]; 3-mercaptopropionate dioxygenase (EC 1.13.11.91): 3-mercaptopropionic acid + O2 = 3-sulfinopropionic acid
   note: natural substrates
   ids: MetaCyc RXN-15364; SABIO-RK 14728; BRENDA BR53171,BS261143
-  (EC 3.13.1): 3,3'-thiodipropanoate + H2O = 3-sulfanylpropanoate + 3-hydroxypropanoate
   note: natural substrates
   ids: MetaCyc RXN-15370
-  (EC 2.3.1): 3-sulfinopropanoate + acyl-CoA = 3-sulfinopropanoyl-CoA + carboxylate
   note: natural substrates, generic
   ids: MetaCyc RXN-15375
- 3-sulfinopropanoyl-CoA desulfinase (EC 3.13.1.4): 3-sulfinopropanoyl-CoA + H2O = propanoyl-CoA + sulfite
   note: natural substrates
   ids: MetaCyc RXN-15362; BRENDA BR51013
Gene names in square brackets are Swiss-Prot proteins with that EC number.

Pathway: 3,3'-thiodipropanoate degradation (MetaCyc pathway; reactions matched in BKMS-react)